Curated lipid reactions of one Homo sapiens enzyme (SwissLipids):

1. H2O + 2-(5Z,8Z,11Z,14Z)-eicosatetraenoylglycerol => (5Z,8Z,11Z,14Z)-eicosatetraenoate + glycerol + H+ (RHEA:26133)
2. H2O + 1-octadecanoylglycerol => H+ + glycerol + octadecanoate (RHEA:38364)
3. 1-octanoylglycerol + H2O => glycerol + H+ + octanoate (RHEA:44329)
4. 1-monocaprylglycerol + H2O => decanoate + glycerol + H+ (RHEA:44321)
5. 1-monolauroylglycerol + H2O => glycerol + H+ + dodecanoate (RHEA:44317)
6. H2O + 1-monomyristoylglycerol => glycerol + tetradecanoate + H+ (RHEA:44313)
7. H2O + 2-hexadecanoyl-sn-glycerol => glycerol + hexadecanoate + H+ (RHEA:39964)
8. 1-(9Z)-octadecenoylglycerol + H2O => H+ + glycerol + (9Z)-octadecenoate (RHEA:38488)
9. H2O + 2-(9Z)-octadecenoylglycerol => (9Z)-octadecenoate + H+ + glycerol (RHEA:38492)
10. H2O + 2-(9Z,12Z-octadecadienoyl)-sn-glycerol => (9Z,12Z)-octadecadienoate + H+ + glycerol (RHEA:44733)
11. 1-arachidonoylglycerol + H2O => (5Z,8Z,11Z,14Z)-eicosatetraenoate + glycerol + H+ (RHEA:44729)
12. H2O + 1-glyceryl-prostaglandin E2 => H+ + Prostaglandin E2 + glycerol (RHEA:48297)
13. H2O + 1-glyceryl-prostaglandin F2alpha => Prostaglandin F2 + glycerol + H+ (RHEA:48301)
14. 1-hexadecanoylglycerol + H2O => hexadecanoate + H+ + glycerol (RHEA:39960)
15. H2O + 1-glyceryl-prostaglandin D2 => H+ + Prostaglandin D2 + glycerol (RHEA:45413)
16. 2-glyceryl-15-deoxy-Delta(12,14)-prostaglandin J2 + H2O => H+ + glycerol + 15-deoxy-Delta(12,14)-prostaglandin J2 (RHEA:45417)
17. 1 1-monolinolein + 1 H2O => 1 H+ + 1 glycerol + 1 (9Z,12Z)-octadecadienoate (RHEA:48429)

The entry described above is MGLL (Monoglyceride lipase, Q99685), Homo sapiens.